# WIPI2 (WD repeat domain, phosphoinositide interacting 2)

Organism: Homo sapiens
Source: PhosphoSitePlus regulatory sites

Modified sites with a known effect (1):
- S413 phosphorylation: KGTYVPSsPTRLAYT | process: autophagy, inhibited | PMID 36476874

Protein type: Autophagy
UniProt: Q9Y4P8
